SRR (Homo sapiens): relations recorded in HumanCyc
Pathway Commons derived these pairs by rule from the database's reactions. Any PMIDs belong to those reactions, and may not test the pair.

SRR catalyses a step that follows the step catalysed by CBS [PMID 11054547, 19531479]; PSPH [PMID 9188776, 11054547, 12213811, 12393813, 15193426, 15536068 and 2 more]; PTDSS2 [PMID 11054547, 19014349]; SHMT1 [PMID 8505317, 11054547]; SHMT2 [PMID 8999870, 11054547]; SLC1A4 [PMID 11054547]; SLC38A5 [PMID 11054547]; SLC6A18 [PMID 11054547, 19478081]; VPS29 [PMID 11054547, 16737443].
SRR controls consumption of L-serine zwitterion [PMID 11054547, 12393813, 15193426, 15536068, 20106978, 24795622].
SRR controls production of D-serine zwitterion [PMID 11054547].